Drug group: Barnidipine
KEGG drug group DG00325

Class:
  Cardiovascular agent
  DG01575  Calcium channel blocker
  DG01496  Calcium channel L type blocker
  DG03231  Antihypertensive
  DG01928  Dihydropyridine calcium channel blocker
  Metabolizing enzyme substrate
  DG01633  CYP3A/CYP3A4 substrate
  DG02913  CYP3A4 substrate

Members:
  D07494  Barnidipine (INN)
  D01104  Barnidipine hydrochloride (JAN)  <JP>

Comment:
  ATC code: C08CA12
